Organism: Pseudomonas aeruginosa PAO1
Source: PAMDB

Reactions of these enzymes among the pathway's metabolites
1. Fructose 6-phosphate + Phosphate => Fructose 1,6-bisphosphate + Water; enzyme: Fructose-1,6-bisphosphatase class 1 (fbp)

Proteins
Enolase (eno, PA3635); Fructose-1,6-bisphosphatase class 1 (fbp, PA5110); Glucose-6-phosphate isomerase (pgi, PA4732); Phosphoenolpyruvate synthase (ppsA, PA1770); Phosphoglycerate kinase (pgk, PA0552); Triosephosphate isomerase (tpiA, PA4748)

Metabolites
Adenosine diphosphate; Coenzyme A; Phosphate; Dihydroxyacetone phosphate; NADH; Carbon dioxide; Ubiquinone-1; Water; Pyruvic acid; Phosphoenolpyruvic acid; 2-Phospho-D-glyceric acid; Beta-D-Glucose 6-phosphate; Adenosine monophosphate; Beta-D-Glucose; Hydrogen Ion; Adenosine triphosphate; 3-Phosphoglyceric acid; NAD; Fructose 6-phosphate; Glycerol 3-phosphate; Fructose 1,6-bisphosphate; Glycerol; D-Glyceraldehyde 3-phosphate; Acetyl-CoA; Glyceric acid 1,3-biphosphate

Pathway: glycerol metabolism